Reaction class: O1a-O2a:*-C1a:C2y-C2y
KEGG reaction class RC01895 (atom-type changes at the reaction centre, the different atoms and the matched atoms)

[Substrate-product pairs]
  Ubiquinone / 2-Polyprenyl-3-methyl-5-hydroxy-6-methoxy-1,4-benzoquinone
  Mitomycin A / 7-Demethylmitomycin A
  Mitomycin B / 7-Demethylmitomycin B
  2-Octaprenyl-3-methyl-5-hydroxy-6-methoxy-1,4-benzoquinone / Ubiquinone-8

[Reactions]
  2-Polyprenyl-3-methyl-5-hydroxy-6-methoxy-1,4-benzoquinone + S-Adenosyl-L-methionine <=> Ubiquinone + S-Adenosyl-L-homocysteine (R08781)
  S-Adenosyl-L-methionine + 7-Demethylmitomycin A <=> S-Adenosyl-L-homocysteine + Mitomycin A (R11191)
  S-Adenosyl-L-methionine + 7-Demethylmitomycin B <=> S-Adenosyl-L-homocysteine + Mitomycin B (R11192)
  2-Octaprenyl-3-methyl-5-hydroxy-6-methoxy-1,4-benzoquinone + S-Adenosyl-L-methionine <=> Ubiquinone-8 + S-Adenosyl-L-homocysteine (R05614)
  2-Hexaprenyl-3-methyl-5-hydroxy-6-methoxy-1,4-benzoquinone + S-Adenosyl-L-methionine <=> Ubiquinone-6 + S-Adenosyl-L-homocysteine (R02175)
  S-Adenosyl-L-methionine + 3-Demethylubiquinone-9 <=> S-Adenosyl-L-homocysteine + Ubiquinone-9 (R07235)

[Pathways]
  Ubiquinone and other terpenoid-quinone biosynthesis (rn00130)
  Metabolic pathways (rn01100)
  Biosynthesis of secondary metabolites (rn01110)
  Biosynthesis of cofactors (rn01240)

[Orthologs]
  polyprenyldihydroxybenzoate methyltransferase / 3-demethylubiquinol 3-O-methyltransferase [EC:2.1.1.114 2.1.1.64] (K00591)
